Candidate Homo sapiens genes, from OCR of the figure and alias matching: PRMT1, SNRPB2, YBX1, DHX9, NDUFB8, NDUFB3, NDUFA2, NDUFA8, NDUFB5, NDUFS2, NDUFS3, NDUFV2, NDUFV1, COX6A2, COX7C, COX5B, CACNA2D1, CACNB3, CACNA1S, RYR1, TRDN, JPH1, SAR1B, SEC13, RPS14, RPLP2, SEC31A, PTBP1, RPL13, EDF1, SEC24D
Candidate Mus musculus genes, from OCR of the figure and alias matching: Prmt1, Snrpb2, Ybx1, Dhx9, Ndufb8, Ndufb3, Ndufa2, Ndufa8, Ndufb5, Ndufs2, Ndufs3, Ndufv2, Ndufv1, Cox6a2, Cox7c, Cox5b, Cacna2d1, Cacnb3, Cacna1s, Ryr1, Trdn, Jph1, Sar1b, Sec13, Eif2s3y, Rps14, Rplp2, Sec31a, Ptbp1, Rpl13, Edf1, Sec24d

Caption: Identification of downregulated pain signalling pathways in nerve terminals. (A) Dot plot summarizing the top 20 Gene Ontology (GO) biological processes terms for downregulated proteins in peripheral nerve terminals of wild type relative to NaV1.9 KO mice. The x-axis represents the fold enrichment, and the y-axis represents the enriched pathway for biological processes. The colour scale indicates different thresholds of the P-value, and the size of the dot indicates the number of genes corresponding to each pathway (log2FC ≤ −1, q < 0.05). (B–F) STRING analysis of proteins upregulated in wild type relative to NaV1.9 KO nerve terminals. Each node represents a protein, and each edge represents an interaction including either physical or functional associations. Protein components relevant to mitochondria (B), mRNPs (C), ER-mitochondria Ca2+ axis (B, D, E, and F), translational machinery (G). Only interactions with a high confidence score (0.7) are shown. KO, knockout
Paper: Proteomic analysis of isolated nerve terminals from NaV1.9 knockout mice reveals pathways relevant for pain perception. Ankita Rawat, et al. Pain. 2025 Dec;166(12). PMC12617664, F8
Pathway figure: Identification of downregulated pain signalling pathways in nerve terminals
